Bulky DNA adducts, increase leads to Inadequate DNA repair
Key event relationship 2398, AOP-Wiki
Upstream event: Bulky DNA adducts, increase
Downstream event: Inadequate DNA repair

Part of:
- Bulky DNA adducts leading to mutations (AOP 397)
- Bulky DNA adducts leading to chromosomal aberrations and mutations (AOP 644)